microRNA: hsa-miR-4768-5p
Species: Homo sapiens
Database: miRTarBase
Content: experimentally tested microRNA to target interactions; genes are those of the organism named

Weak evidence from HITS-CLIP, PMID 19536157 (72):
KLHL26, SLC25A26, ZNF343, CSNK1A1, GPR155, PKHD1, SMIM14, JADE3, ANKRD18A, RRP36, SETBP1, FHL2, CYP3A5, EDN2, CLLU1-AS1, ZG16, DIP2A, TAL2, KLC3, SAMD7, KRTAP4-9, CMKLR1, CYP4F11, MTF2, FAM3D,
RAD50, TMEM196, TMPRSS11B, ALKBH3, ARMC10, N4BP2, ABCG5, HNRNPA3, PPP1R3E, THBS2, UBE2Q1, F2RL1, GJB1, MAML1, TRIM27, PPP1R8, PTPRN2, KCNK5, MEOX2, TMEM174, CLEC7A, PAGR1, ACVRL1, FIG4, MPPE1,
CPAP, LMTK2, EMCN, GALP, GARIN1A, VMP1, MAT1A, LSM10, PPP1CB, RAB3C, NEGR1, AP5M1, POU2F2, RNF8, PRDM10, NLN, PALM2AKAP2, NDUFAF3, CMC4, CBLB, TMEM78, LGSN

Weak evidence from HITS-CLIP, PMID 23313552 (9):
- DHCR24 (24-dehydrocholesterol reductase)
- GOLGA5 (golgin A5)
- LSM3 (LSM3 homolog, U6 small nuclear RNA and mRNA degradation associated)
- MIDN (midnolin)
- MTA1 (metastasis associated 1)
- ZNF208 (zinc finger protein 208)
- ZNF480 (zinc finger protein 480)
- ZNF594 (zinc finger protein 594)
- ZNF682 (zinc finger protein 682)

Weak evidence from HITS-CLIP, PMID 23824327 (191):
ACER3, ADPRH, AICDA, ANGPTL7, ANKRD28, ANTXR2, ASCL1, ASH1L, ATP1A3, ATP6AP1L, ATP9A, ATXN1, ATXN7, BICC1, C1orf115, C2CD2L, C8orf44-SGK3, CABP7, CACNG8, CADM2, CAPN6, CCL16, CD200, CD68, CD86,
CDH8, CELF1, CFAP97D1, CFHR5, CHD9, CIMIP2B, COG6, CRISP1, CSNK2A1, CST3, CYLD, CYSLTR2, DCLK3, DENND5B, DGKD, DHX33, DPF3, DR1, EGFLAM, EHD4, ELAVL3, EMP2, EMX2, ENTPD5, EPHX2,
EVC2, EXOC7, FAM151B, FAM53B, FAM9C, FAXC, FBXL16, FBXL20, FBXO2, FGF9, FKBP9, FMN1, FRMD3, GABRA1, GALC, GATD3, GATM, GDAP1L1, GFPT1, GIN1, GK5, GPR26, GPX8, HHIP, HIBADH,
HIP1, HOXA13, HOXB5, HRH1, HRK, HSPA5, IFI44L, IGSF9B, IL6R, JAG2, KCNK6, KLF13, KLF2, KLHL14, KLHL28, KMT2A, LIMS3, LIMS4, LPP, LTF, LZIC, MEI1, MGRN1, MICA, MSH6,
MTFR1L, MX2, MYBPC1, MYOCD, NAV2, NECTIN4, NEURL1B, NFIX, NLGN4X, NPTX1, NUDT3, NUP42, OLIG3, ONECUT3, OPRM1, P2RX7, PAK6, PCDH17, PDGFA, PGM2L1, PHF3, PIP4P2, PITPNM3, PLA2G7, PLAAT3,
PLCL1, PLEKHA2, PLPP3, POU2F1, QPRT, RAP2B, RBFOX1, RBM20, RDX, RFT1, RHOG, RNF152, RNF157, RSL1D1, RWDD1, SEMA3E, SERPINF2, SGK3, SH3PXD2A, SHOX2, SIK2, SLC25A32, SLC39A9, SLC5A12, SLCO3A1,
SPATS2L, SPIB, SPOP, SPRY3, SRM, SSR3, STARD7, STAT5A, SUGT1, SULT1C4, TBL2, TBXA2R, TECPR2, TENT5A, TIMM10, TLX1, TM4SF20, TMEM43, TMX4, TOR1AIP2, TRABD2A, TRIB2, TRIM10, TRIM33, TSC1,
TSHZ2, TSKU, TTF2, USP32, USP37, VAMP8, WDR3, WDR59, WDR77, YAE1, YY2, ZC2HC1A, ZDHHC21, ZNF878, ZSCAN2, ZSCAN23

Weak evidence from HITS-CLIP, PMID 24906430 (5):
CD300E, CPEB3, IL5RA, MARCHF4, TNS1

Weak evidence from HITS-CLIP, PMID 27418678 (3):
- ZBTB20 (zinc finger and BTB domain containing 20)
- LAX1 (lymphocyte transmembrane adaptor 1)
- RBM26 (RNA binding motif protein 26)

Weak evidence from HITS-CLIP, PMID 28735896 (1):
LARP4B

Weak evidence from PAR-CLIP, HITS-CLIP, PMID 21572407 (1):
TMCO1

Weak evidence from PAR-CLIP, PMID 20371350 (13):
ZNF207, ZNF83, ZNF286A, RPS21, ARF6, HNRNPA0, ZNF415, ZNF468, ZNF286B, HMGB2, ZNF611, ZNF23, ZNF431

Weak evidence from PAR-CLIP, PMID 21572407 (8):
- MYORG (myogenesis regulating glycosidase)
- TRIM8 (tripartite motif containing 8)
- ZNF439 (zinc finger protein 439)
- RRAGC (Ras related GTP binding C)
- ZNF117 (zinc finger protein 117)
- NUP37 (nucleoporin 37)
- ADIPOR2 (adiponectin receptor 2)
- SLC6A8 (solute carrier family 6 member 8)

Weak evidence from PAR-CLIP, PMID 22012620 (8):
- FIGN (fidgetin, microtubule severing factor)
- GRIN2B (glutamate ionotropic receptor NMDA type subunit 2B)
- LRP6 (LDL receptor related protein 6)
- LSAMP (limbic system associated membrane protein)
- MLLT10 (MLLT10 histone lysine methyltransferase DOT1L cofactor)
- PKIA (cAMP-dependent protein kinase inhibitor alpha)
- SNRK (SNF related kinase)
- TRUB1 (TruB pseudouridine synthase family member 1)

Weak evidence from PAR-CLIP, PMID 22100165 (4):
- HLA-DOA (major histocompatibility complex, class II, DO alpha)
- HMX3 (H6 family homeobox 3)
- KARS1 (lysyl-tRNA synthetase 1)
- ZNF99 (zinc finger protein 99)

Weak evidence from PAR-CLIP, PMID 22291592 (1):
SEC63

Weak evidence from PAR-CLIP, PMID 23446348 (7):
TUBB4A FOXN2 ZNF90 HSF5 ZNF616 ZNF701 PRORP

Weak evidence from PAR-CLIP, PMID 23592263 (3):
- CYP1A1 (cytochrome P450 family 1 subfamily A member 1)
- GNB1L (G protein subunit beta 1 like)
- STAT3 (signal transducer and activator of transcription 3)

Weak evidence from PAR-CLIP, PMID 23708386 (1):
- EDN3 (endothelin 3)

Weak evidence from PAR-CLIP, PMID 24398324 (4):
PTCH2, ZNF667, ZNF669, ZNF791

Weak evidence from PAR-CLIP, PMID 26701625 (5):
HDGF, LIF, TRAF7, UHMK1, ZFP36L1

Weak evidence from PAR-CLIP, PMID 27292025 (2):
PPEF1, RO60
